Reactions of EC class 5.1.1 outside named pathways (BKMS-react)

1. an L-amino acid = a D-amino acid
   enzyme: amino-acid racemase (EC 5.1.1.10)
   note: general reaction; natural substrates, generic
   ids: KEGG R01265; MetaCyc AMINO-ACID-RACEMASE-RXN; BRENDA BR163
2. (S)-2-aminohexano-6-lactam = (R)-2-aminohexano-6-lactam
   enzyme: amino-acid racemase (EC 5.1.1.10); 2-aminohexano-6-lactam racemase (EC 5.1.1.15)
   note: natural substrates
   ids: KEGG R04736; MetaCyc 5.1.1.15-RXN; BRENDA BR168
3. [Protein]-L-serine = [protein]-D-serine
   enzyme: protein-serine epimerase (EC 5.1.1.16)
   note: natural substrates, protein
   ids: KEGG R05175; MetaCyc 5.1.1.16-RXN; BRENDA BR169
4. L-methionine = D-methionine
   enzyme: amino-acid racemase (EC 5.1.1.10); methionine racemase (EC 5.1.1.2); isoleucine 2-epimerase (EC 5.1.1.21); arginine racemase (EC 5.1.1.9)
   note: natural substrates
   ids: KEGG R00655; MetaCyc METHIONINE-RACEMASE-RXN; BRENDA BR170
5. L-threonine = D-threonine
   enzyme: amino-acid racemase (EC 5.1.1.10); serine racemase (EC 5.1.1.18); threonine racemase (EC 5.1.1.6)
   note: natural substrates
   ids: KEGG R01467; MetaCyc THREONINE-RACEMASE-RXN; BRENDA BR174
6. L-arginine = D-arginine
   enzyme: alanine racemase (EC 5.1.1.1); amino-acid racemase (EC 5.1.1.10); arginine racemase (EC 5.1.1.9)
   note: natural substrates
   ids: KEGG R00567; MetaCyc ARGININE-RACEMASE-RXN; BRENDA BR177
7. L-isoleucine = D-allo-isoleucine
   enzyme: isoleucine 2-epimerase (EC 5.1.1.21)
   note: natural substrates
   ids: MetaCyc RXN-16430; BRENDA BR51248
8. trans-4-hydroxy-L-proline betaine = cis-4-hydroxy-D-proline betaine
   enzyme: 4-hydroxyproline betaine 2-epimerase (EC 5.1.1.22)
   note: natural substrates
   ids: MetaCyc RXN-15948; BRENDA BR52000
9. L-glutamine = D-glutamine
   enzyme: amino-acid racemase (EC 5.1.1.10); serine racemase (EC 5.1.1.18)
   note: natural substrates
   ids: KEGG R00579; MetaCyc RXN1G01-46; BRENDA BS392373
10. D-Asn = L-Asn
   enzyme: amino-acid racemase (EC 5.1.1.10); ornithine racemase (EC 5.1.1.12)
   note: natural substrates
   ids: MetaCyc RXN-20896; BRENDA BS409130
11. L-leucine = D-leucine
   enzyme: alanine racemase (EC 5.1.1.1); amino-acid racemase (EC 5.1.1.10); isoleucine 2-epimerase (EC 5.1.1.21)
   note: natural substrates
   ids: MetaCyc RXN-20895; BRENDA BS409693
12. D-homoserine = L-homoserine
   enzyme:  (EC 5.1.1); amino-acid racemase (EC 5.1.1.10)
   note: natural substrates
   ids: MetaCyc RXN0-7285; BRENDA BS445403
13. L-Thr = L-Thr
   enzyme: amino-acid racemase (EC 5.1.1.10)
   note: natural substrates
   ids: MetaCyc TRANS-RXN-72,TRANS-RXN0-0244; BRENDA BS851
14. (S)-carnitinyl-CoA = (R)-carnitinyl-CoA
   enzyme:  (EC 5.1.1)
   note: natural substrates
   ids: MetaCyc CARNCOARACE-RXN
15. L-2-aminoadipic acid = D-2-aminoadipic acid
   enzyme: glutamate racemase (EC 5.1.1.3)
   note: natural substrates
   ids: BRENDA BS407244
16. L-isoleucine = D-isoleucine
   enzyme: alanine racemase (EC 5.1.1.1); amino-acid racemase (EC 5.1.1.10); isoleucine 2-epimerase (EC 5.1.1.21)
   note: natural substrates
   ids: BRENDA BS417158